selenocysteine (Homo sapiens): relations recorded in Recon X
These relations were computed from reaction records, so a cited paper may support only one of the underlying steps.

selenocysteine is produced from L-selenocystathionine [PMID 6461656].
selenocysteine is used to produce L-alanine [PMID 1483038, 10692412]; pyridoxal 5'-phosphate(2-) [PMID 1483038]; selenide [PMID 1483038, 10692412]; trans-1,2-dithiane-4,5-diol [PMID 10692412].
selenocysteine reacts with 1,4-dithiothreitol [PMID 10692412]; pyridoxine 5'-phosphate(2-) [PMID 1483038].